MTC3 (SGD:S000003195)
Organism: Saccharomyces cerevisiae S288C
Type: Gene Ontology causal activity model

Annotated activities:
- MTC3 has no recorded molecular function [GO_REF:0000015]
- MTC3 has no recorded biological process [GO_REF:0000015]
Other statements:
- MTC3 (located in mitochondrion) [PMID 24769239]